Pathway figure: The signaling pathways of pathogen protective mechanisms based on HPCNs in Figure  in Mϕs and DCs during Mtb infection
Paper: Genetic-and-Epigenetic Interspecies Networks for Cross-Talk Mechanisms in Human Macrophages and Dendritic Cells during MTB Infection. Cheng-Wei Li, et al. Front Cell Infect Microbiol. 2016;6:124. PMC5067469, F6
Candidate Homo sapiens genes, from OCR of the figure and alias matching: TF, EGFR, UBC, ETS1, RPS10, MOS, CS, MIR636
Candidate Mus musculus genes, from OCR of the figure and alias matching: Egfr, Ubc, Ets1, Rps10, Mos, tb

Caption: The signaling pathways of pathogen protective mechanisms based on HPCNs in Figure in Mϕs and DCs during Mtb infection. (A) The proteins Rv0667, Rv1696, Rv2404c, Rv0762c, Rv1438, and Rv1098c are expressed on the cell membrane of Mtb, and Rv0667 and Rv1438 are essential for the survival of Mtb. These proteins may counteract the defensive mechanisms of both cell types through interactions with EGFR and UBC. Therefore, these proteins with higher expression and more specific edges in Mϕs than DCs could cause the dysfunction of cell growth and DNA repair in Mϕs. Some of these proteins have differential basal levels, whereas only Rv1438 has been found to undergo acetylation, which could facilitate its interaction with host proteins. (B) The metal-dependent homeostasis signaling pathway plays an important protective role to counteract the defense mechanisms of host cells. However, the metal-dependent homeostasis signaling pathway of Mtb varies between Mϕs and DCs. Mtb evolves this pathway to counteract the metal burst from host cells and induce metal homeostasis in Mϕs and DCs during infection. The function of Rv0970 is still unknown, whereas rv0970 is regulated by different transcription factors (TFs) of Mtb in Mϕs and DCs, and interacts with Rv0967 and Rv0969 after translation, a member of the metal-dependent homeostasis signaling pathway. Rv1675c regulates itself and interacts with metal-dependent proteins or TFs in Mϕs. Furthermore, Rv1675c is highly expressed and demonstrates specific edges in Mϕs, which plays an important role in the metal-dependent homeostasis signaling pathway in Mϕs. The inhibition of mir-636 on rv0353 in Mϕs could decrease antibody production.
